Automatic matches of the figure's words to Homo sapiens gene names (unchecked): AKT1, AKT3, PIK3R5, PIK3CG, PIK3R4, MAPK3, NFKB1, PIK3R3, PIK3CD, MAP2K2, EGFR, PIK3CB, PIK3CA, MAP2K1, PIK3R6, AKT2, MAPK1

Caption: Model of deoxycholyltaurine-induced post-EGFR signaling in human colon cancer cells. Signaling via the MEK/ERK pathway stimulates cell proliferation. Signaling via the PI3K/Akt pathway stimulates nuclear translocation and transcriptional activity of NF-κB, thereby protecting cells from stress-induced apoptosis. Dashed arrow between deoxycholyltaurine and EGFR indicates a mechanism involving release of the EGFR ligand HB-EGF [,]. Circled P indicates key phosphorylations.
Paper: Akt-dependent NF-κB activation is required for bile acids to rescue colon cancer cells from stress-induced apoptosis. Jasleen Shant, et al. Exp Cell Res. ;315(3):432-450. PMC2982790, Fig. 9
Pathway figure: Deoxycholyltaurine-induced post-EGFR signaling in human colon cancer cells
